vacidobactin A, vacidobactin B biosynthetic gene cluster from Variovorax paradoxus S110 (MIBiG BGC0002420)

Organism: Variovorax paradoxus S110 (NCBI taxon 543728)
Biosynthetic class: NRPS, Type I; PKS
Locus: CP001635.1, positions 3932878-3970005
Annotation: completeness unknown, quality questionable.

Compounds
- vacidobactin A: SMILES CC1CC(=O)NC(CCCN(O)C=O)C(O)C(C)C(=O)NC(C(C)O)C(=O)NC(CCCNO)C(=O)NC(CO)C(=O)NC(C(O)C(=O)O)C(=O)O1; database ids npatlas:NPA032828
- vacidobactin B: SMILES CC1CC(=O)NC(CCCN(O)C=O)C(O)C(C)C(=O)NC(C(C)O)C(=O)NC(CCCN)C(=O)NC(CO)C(=O)NC(C(O)C(=O)O)C(=O)O1; database ids npatlas:NPA032829

Genes, in cluster order
- Vapar_3736 (ACS20352.1): cyclic peptide transporter. predicted role: transport
- Vapar_3737 (ACS20353.1): ferric iron reductase
- Vapar_3738 (ACS20354.1): conserved hypothetical protein
- Vapar_3739 (ACS20355.1): conserved hypothetical protein. predicted role: biosynthetic, additional
- Vapar_3740 (ACS20356.1): L-lysine 6-monooxygenase (NADPH). predicted role: biosynthetic; domains Orn_monoox; EC 1.14.13.59
- Vapar_3741 (ACS20357.1): TonB-dependent siderophore receptor. predicted role: transport
- Vapar_3742 (ACS20358.1): amino acid adenylation domain protein. predicted role: biosynthetic; domain order Condensation_LCL - AMP-binding - PCP - Thioesterase
- Vapar_3743 (ACS20359.1): amino acid adenylation domain protein. predicted role: biosynthetic; domain order Condensation_LCL - AMP-binding - PCP - Epimerization - TIGR01720 - Condensation_DCL - AMP-binding - PCP
- Vapar_3744 (ACS20360.1): amino acid adenylation domain protein. predicted role: biosynthetic; domain order Condensation_LCL - AMP-binding - PCP
- Vapar_3745 (ACS20361.1): KR domain protein. predicted role: biosynthetic; domain order PKS_KS(Hybrid-KS) - PKS_AT - PKS_KR - PCP
- Vapar_3746 (ACS20362.1): amino acid adenylation domain protein. predicted role: biosynthetic; domain order CAL_domain - PCP - Condensation_LCL - AMP-binding - PCP
- Vapar_3747 (ACS20363.1): Taurine catabolism dioxygenase TauD/TfdA. predicted role: biosynthetic; domain order TauD
- Vapar_3748 (ACS20364.1): 4'-phosphopantetheinyl transferase. predicted role: biosynthetic, additional; domain order ACPS
- Vapar_3749 (ACS20365.1): Thioesterase. predicted role: biosynthetic, additional; domain order Thioesterase
- Vapar_3750 (ACS20366.1): MbtH domain protein. predicted role: biosynthetic, additional
- Vapar_3751 (ACS20367.1): anti-FecI sigma factor, FecR
- Vapar_3752 (ACS20368.1): RNA polymerase, sigma-24 subunit, ECF subfamily. predicted role: regulatory

References: PMID 26412281